Protein Synthesis: Glutamine
Source: PathBank, through Pathway Commons. Organism: Homo sapiens.
The pairs below are inferred automatically from reactions and complexes. Any citations are for those, not for the pair itself.

Relations between its molecules:
- Each of ATP, L-glutamine is consumed under control of QARS1.
- ATP is used to produce adenosine 5'-monophosphate, diphosphate(4-).
- L-glutamine is used to produce adenosine 5'-monophosphate [PMID 911815, 1874447, 1998498, 2176490, 2564390, 2785919 and 25 more]; diphosphate(4-).
- QARS1 controls production of adenosine 5'-monophosphate, diphosphate(4-).
- ATP reacts with L-glutamine.
- Found in complexes with one another: FAU, RACK1, RPL10, RPL10A, RPL11, RPL12, RPL13, RPL13A, RPL14, RPL15, RPL17, RPL18, RPL18A, RPL19, RPL21, RPL22, RPL23, RPL23A, RPL24, RPL26, RPL27, RPL27A, RPL28, RPL29, RPL3, RPL30, RPL31, RPL32, RPL34, RPL35, RPL35A, RPL36, RPL36A, RPL37, RPL37A, RPL38, RPL39, RPL4, RPL41, RPL5, RPL6, RPL7, RPL7A, RPL8, RPL9, RPLP0, RPLP1, RPLP2, RPS10, RPS11, RPS12, RPS13, RPS14, RPS15, RPS15A, RPS16, RPS17, RPS18, RPS19, RPS2, RPS20, RPS21, RPS23, RPS24, RPS25, RPS26, RPS27, RPS28, RPS29, RPS3, RPS3A, RPS4X, RPS5, RPS6, RPS7, RPS8, RPS9, RPSA, UBA52 [PMID 11960984, 12777385, 14681386, 14681455, 14743216, 15883184 and 7 more].
- Found in complexes with one another: FAU, RACK1, RPL10, RPL10A, RPL11, RPL12, RPL13, RPL13A, RPL14, RPL15, RPL17, RPL18, RPL18A, RPL19, RPL21, RPL22, RPL23, RPL23A, RPL24, RPL26, RPL27, RPL27A, RPL28, RPL29, RPL3, RPL30, RPL31, RPL32, RPL34, RPL35, RPL35A, RPL36, RPL36A, RPL37, RPL37A, RPL38, RPL39, RPL4, RPL41, RPL5, RPL6, RPL7, RPL7A, RPL8, RPL9P7, RPLP0, RPLP1, RPLP2, RPS10, RPS11, RPS12, RPS13, RPS14, RPS15, RPS15A, RPS16, RPS17, RPS18, RPS19, RPS2, RPS20, RPS21, RPS23, RPS24, RPS25, RPS26, RPS27, RPS28, RPS29, RPS3, RPS3A, RPS4X, RPS5, RPS6, RPS7, RPS8, RPS9, RPSA, UBA52 [PMID 12777385, 14681386, 14681455, 25901680, 26684695, 30075139 and 2 more].
- Found in complexes with one another: FAU, RACK1, RPL10, RPL10A, RPL11, RPL12, RPL13, RPL13A, RPL14, RPL15, RPL17, RPL18, RPL18A, RPL19, RPL21, RPL22, RPL23, RPL23A, RPL24, RPL26, RPL27, RPL27A, RPL28, RPL29, RPL3, RPL30, RPL31, RPL32, RPL34, RPL35, RPL35A, RPL36, RPL36A, RPL37, RPL37A, RPL38, RPL39, RPL4, RPL41, RPL5, RPL6, RPL7, RPL7A, RPL8, RPL9P8, RPLP0, RPLP1, RPLP2, RPS10, RPS11, RPS12, RPS13, RPS14, RPS15, RPS15A, RPS16, RPS17, RPS18, RPS19, RPS2, RPS20, RPS21, RPS23, RPS24, RPS25, RPS26, RPS27, RPS28, RPS29, RPS3, RPS3A, RPS4X, RPS5, RPS6, RPS7, RPS8, RPS9, RPSA, UBA52 [PMID 12777385, 14681386, 14681455, 25901680, 26684695, 30075139 and 2 more].

Genes (82): FAU, QARS1, RACK1, RPL10, RPL10A, RPL11, RPL12, RPL13, RPL13A, RPL14, RPL15, RPL17, RPL18, RPL18A, RPL19, RPL21, RPL22, RPL23, RPL23A, RPL24, RPL26, RPL27, RPL27A, RPL28, RPL29, RPL3, RPL30, RPL31, RPL32, RPL34, RPL35, RPL35A, RPL36, RPL36A, RPL37, RPL37A, RPL38, RPL39, RPL4, RPL41, RPL5, RPL6, RPL7, RPL7A, RPL8, RPL9, RPL9P7, RPL9P8, RPLP0, RPLP1, RPLP2, RPS10, RPS11, RPS12, RPS13, RPS14, RPS15, RPS15A, RPS16, RPS17, RPS18, RPS19, RPS2, RPS20, RPS21, RPS23, RPS24, RPS25, RPS26, RPS27, RPS28, RPS29, RPS3, RPS3A, RPS4X, RPS5, RPS6, RPS7, RPS8, RPS9, RPSA, UBA52
Small molecules (4): ATP; L-glutamine; adenosine 5'-monophosphate; diphosphate(4-)